SynGO synapse annotation of Hcrt
GO-CAM causal activity model. Organism: Rattus norvegicus.
Rationale: Figure 2: Northern blots for tissue from rats showed that Hypocretin accumulates postnatally specifically in the brain. Figure 3: Electron micrograph of immunoreactive bouton synapsing on dendritic shaft in the periaqueductal gray of the thalamus. Arrowheads indicate the electron-dense peroxidase staining of large, dense-core vesicles. The hypocretin (Hcrt) protein was targeted by a polyclonal antiserum (matching Hcrt1 and Hcrt2 isoforms) against a chemically synthesized peptide corresponding to the C-terminal 17 amino acids of the rat preprohcrt sequence (hypothalamus-specific mRNA that encodes preprohypocretin, the precursor of hypocretin).. Experimental description: M&M: "Immunohistochemistry. Adult male Wistar rats were deeply anesthetized with Nembutal and perfused transcardially with 0.9% saline followed by 4% paraformaldehyde and 0.25% glutaraldehyde in 0.1 M phosphate buffer. The brains were postfixed ..."
Gene products: Hcrt

Annotated activities:
1. activity of Hcrt [electron microscopy, immunodetection assay: PMID 9419374]
   occurs in: neuronal dense core vesicle lumen (part of hypothalamus) [PMID 9419374]